# cobUST

Organism: Escherichia coli K-12 MG1655
Source: RegulonDB 14.5
Location: 2063388-2065764, reverse strand
Promoter sequences: the transcription start is the capital letter

Genes in order:
1. cobU (b1993): cobinamide-P guanylyltransferase / cobinamide kinase
2. cobS (b1992): cobalamin 5'-phosphate synthase
3. cobT (b1991): nicotinate-nucleotide—dimethylbenzimidazole phosphoribosyltransferase

Transcription units:
- cobU, cobS, cobT, from promoter cobUp2 (sigma70), start -208 from cobU, sequence gttgttccggcagtagcattaattcattatctgaatgaaatgtgtcaatccacagaaaccGctgtcaatgacgcattttgt. Weak evidence, PMID 7592411.
- cobU, cobS, cobT, from promoter cobUp1 (sigma70), start -110 from cobU, sequence aagtctggctattccgtaatgccatcttatttcgtaatggattgagaatgctggatttttAattatattacgcgcagtatt. Weak evidence, PMID 7592411.
